An enzyme

This enzyme is Transferred to 1.14.14.85.
EC 1.14.13.74
Class: Oxidoreductases > Acting on paired donors, with incorporation or reduction of molecular oxygen > With NADH or NADPH as one donor, and incorporation of one atom of oxygen into the other donor

## Comment
- Transferred entry: 7-deoxyloganin 7-hydroxylase. Now EC 1.14.14.85, 7-deoxyloganin 7-hydroxylase

## History
- EC 1.14.13.74 created 2002, deleted 2018
